# DAB1 (DAB1, reelin adaptor protein)

Organism: Gallus gallus
Source: PhosphoSitePlus regulatory sites

Modified sites with a known effect (2):
- Y198 phosphorylation: EDVEDPVyQYIVFEA | function: phosphorylation | process: cytoskeletal reorganization | note: increases Src activation and overall tyrosine phosphorylation levels in the cell, alters cellular morphology | PMID 15057276
- Y200 phosphorylation: VEDPVYQyIVFEAGH | function: phosphorylation | process: cytoskeletal reorganization | note: increases Src activation and overall tyrosine phosphorylation levels in the cell, alters cellular morphology | PMID 15057276

Protein type: Adaptor/scaffold
UniProt: Q8JH94
